Enkephalin, Ala(2)-MePhe(4)-Gly(5)-
Sus scrofa, Comparative Toxicogenomics Database, MeSH D020875

Interactions in context:
- Enkephalin, Ala(2)-MePhe(4)-Gly(5)- inhibits the reaction [OPRM1 protein affects the reaction [Potassium results in increased abundance of Catecholamines]] (PMID 12031848)
- Enkephalin, Ala(2)-MePhe(4)-Gly(5)- inhibits the reaction [OPRM1 protein affects the reaction [Potassium results in increased transport of Barium]] (PMID 12031848)
- Enkephalin, Ala(2)-MePhe(4)-Gly(5)- inhibits the reaction [OPRM1 protein results in increased transport of Barium] (PMID 12031848)
- omega-Conotoxin GVIA inhibits the reaction [Enkephalin, Ala(2)-MePhe(4)-Gly(5)- inhibits the reaction [OPRM1 protein results in increased transport of Barium]] (PMID 12031848)
